Pathway: UMP biosynthesis via de novo pathway
Organism: Salmonella newport (strain SL254)

Class: Pyrimidine metabolism

Sub-pathway: (S)-dihydroorotate from bicarbonate
Step 2 of 3: Aspartate carbamoyltransferase catalytic subunit, gene pyrB (SNSL254_A4807), UniProt B4T3K6, EC 2.1.3.2
  carbamoyl phosphate + L-aspartate = N-carbamoyl-L-aspartate + phosphate + H(+) [RHEA:20013]
  Function: Catalyzes the condensation of carbamoyl phosphate and aspartate to form carbamoyl aspartate and inorganic phosphate, the committed step in the de novo pyrimidine nucleotide biosynthesis pathway.
  Evidence for the pathway: by sequence model
Step 3 of 3: Dihydroorotase, gene pyrC (SNSL254_A1260), UniProt B4T2Z5, EC 3.5.2.3
  (S)-dihydroorotate + H2O = N-carbamoyl-L-aspartate + H(+) [RHEA:24296]
  Cofactors: Zn(2+)
  Function: Catalyzes the reversible cyclization of carbamoyl aspartate to dihydroorotate.
  Evidence for the pathway: by sequence model

Sub-pathway: orotate from (S)-dihydroorotate (quinone route)
Step 1 of 1: Dihydroorotate dehydrogenase (quinone), gene pyrD (SNSL254_A1099), UniProt B4T1Y8, EC 1.3.5.2
  (S)-dihydroorotate + a quinone = orotate + a quinol [RHEA:30187]
  Cofactors: FMN
  Location: Cell membrane; Peripheral membrane protein
  Function: Catalyzes the conversion of dihydroorotate to orotate with quinone as electron acceptor.
  Evidence for the pathway: by sequence model

Sub-pathway: UMP from orotate
Step 1 of 2: Orotate phosphoribosyltransferase, gene pyrE (SNSL254_A4013), UniProt B4SXE3, EC 2.4.2.10
  orotidine 5'-phosphate + diphosphate = orotate + 5-phospho-alpha-D-ribose 1-diphosphate [RHEA:10380]
  Cofactors: Mg(2+)
  Function: Catalyzes the transfer of a ribosyl phosphate group from 5-phosphoribose 1-diphosphate to orotate, leading to the formation of orotidine monophosphate (OMP).
  Evidence for the pathway: by sequence model
Step 2 of 2: Orotidine 5'-phosphate decarboxylase, gene pyrF (SNSL254_A1831), UniProt B4T6V0, EC 4.1.1.23
  orotidine 5'-phosphate + H(+) = UMP + CO2 [RHEA:11596]
  Evidence for the pathway: by sequence model
